Biosynthetic pathway of cordycepin
Advancing Cordyceps militaris Industry: Gene Manipulation and Sustainable Biotechnological Strategies. Yan Hu, et al. Bioengineering (Basel). 2024 Aug;11(8). PMC11351413, F2

Biosynthetic pathway of cordycepin. PRPP—5-phosphoribosyl 1-pyrophosphate; TCA—tricarboxylic acid cycle; IMP—inosine monophosphate; RNR—ribonucleotide reductases; ADEK—adenylate kinase; NT5E—5′-nucleotidase; 2′-C-3′-dA—2′-carbonyl-3′-deoxyadenosine; NK—N-terminal nucleoside kinase; HisG—C-terminal HisG family of ATP phosphoribosyltransferases. The deletion of cns1 causes the metabolic flow to be inclined towards pentostatin synthesis, thus pentostatin content has been enhanced

Text mining of the figure suggests these Homo sapiens genes: PURA, PURB, ADA, ADK
